Reaction catalysed:
- 6-carboxy-5,6,7,8-tetrahydropterin + H(+) = 7-carboxy-7-carbaguanine + NH4(+)
Rhea reactions: 6-carboxy-5,6,7,8-tetrahydropterin + H(+) = 7-carboxy-7-carbaguanine + NH4(+) (RHEA:27974)
Cofactors recorded on its proteins: [4Fe-4S] cluster (40), S-adenosyl-L-methionine (40), Mg(2+) (40)
Pathways recorded on its proteins:
- Purine metabolism; 7-cyano-7-deazaguanine biosynthesis (40)

Swiss-Prot proteins (40 in 40 organisms):
- Agrobacterium fabrum (strain C58 / ATCC 33970) (Agrobacterium tumefaciens (strain C58)): queE (A9CF16)
- Aquifex aeolicus (strain VF5): queE (O67826)
- Archaeoglobus fulgidus (strain ATCC 49558 / DSM 4304 / JCM 9628 / NBRC 100126 / VC-16): queE (O29808)
- Bacillus cereus (strain ATCC 14579 / DSM 31 / CCUG 7414 / JCM 2152 / NBRC 15305 / NCIMB 9373 / NCTC 2599 / NRRL B-3711): queE (Q81G67)
- Bacillus subtilis (strain 168): queE (O31677)
- Bacteroides thetaiotaomicron (strain ATCC 29148 / DSM 2079 / JCM 5827 / CCUG 10774 / NCTC 10582 / VPI-5482 / E50): queE (Q89ZC3)
- Bordetella pertussis (strain Tohama I / ATCC BAA-589 / NCTC 13251): queE (Q7VVJ8)
- Bradyrhizobium diazoefficiens (strain JCM 10833 / BCRC 13528 / IAM 13628 / NBRC 14792 / USDA 110): queE (Q89SC0)
- Buchnera aphidicola subsp. Schizaphis graminum (strain Sg): queE (Q8K9D9)
- Burkholderia multivorans (strain ATCC 17616 / 249): queE (A0A0H3KB22)
- Campylobacter jejuni subsp. jejuni serotype O:2 (strain ATCC 700819 / NCTC 11168): queE (Q0PBX7)
- Caulobacter vibrioides (strain ATCC 19089 / CIP 103742 / CB 15) (Caulobacter crescentus): queE (Q9A3P3)
- Chlorobaculum tepidum (strain ATCC 49652 / DSM 12025 / NBRC 103806 / TLS) (Chlorobium tepidum): queE (Q8KFK8)
- Clostridium acetobutylicum (strain ATCC 824 / DSM 792 / JCM 1419 / IAM 19013 / LMG 5710 / NBRC 13948 / NRRL B-527 / VKM B-1787 / 2291 / W): queE (Q97D55)
- Escherichia coli (strain K12): queE (P64554)
- Escherichia coli O157:H7: queE (P64555)
- Flavobacterium psychrophilum (strain ATCC 49511 / DSM 21280 / CIP 103535 / JIP02/86): queE (A6H1N2)
- Geobacter sulfurreducens (strain ATCC 51573 / DSM 12127 / PCA): queE (Q74CF3)
- Gloeobacter violaceus (strain ATCC 29082 / PCC 7421): queE (Q7NCE3)
- Haemophilus influenzae (strain ATCC 51907 / DSM 11121 / KW20 / Rd): queE (P45097)
- Halobacterium salinarum (strain ATCC 29341 / DSM 671 / R1): queE (B0R9W6)
- Hyperthermus butylicus (strain DSM 5456 / JCM 9403 / PLM1-5): queE (A2BJ90)
- Koribacter versatilis (strain Ellin345): queE (Q1IHK7)
- Leptospira interrogans serogroup Icterohaemorrhagiae serovar Lai (strain 56601): queE (Q8EZ24)
- Methanocaldococcus jannaschii (strain ATCC 43067 / DSM 2661 / JAL-1 / JCM 10045 / NBRC 100440) (Methanococcus jannaschii): queE (Q59039)
- Methanopyrus kandleri (strain AV19 / DSM 6324 / JCM 9639 / NBRC 100938): queE (Q8TX58)
- Methanosarcina acetivorans (strain ATCC 35395 / DSM 2834 / JCM 12185 / C2A): queE (Q8TIF5)
- Methanospirillum hungatei JF-1 (strain ATCC 27890 / DSM 864 / NBRC 100397 / JF-1): queE (Q2FS67)
- Methanothermobacter thermautotrophicus (strain ATCC 29096 / DSM 1053 / JCM 10044 / NBRC 100330 / Delta H) (Methanobacterium thermoautotrophicum): queE (O27295)
- Neisseria meningitidis serogroup B (strain ATCC BAA-335 / MC58): queE (Q9K0Q5)
- Nitratidesulfovibrio vulgaris (strain ATCC 29579 / DSM 644 / CCUG 34227 / NCIMB 8303 / VKM B-1760 / Hildenborough) (Desulfovibrio vulgaris): queE (Q728E5)
- Prochlorococcus marinus (strain SARG / CCMP1375 / SS120): queE (Q7V9H9)
- Pyrobaculum aerophilum (strain ATCC 51768 / DSM 7523 / JCM 9630 / CIP 104966 / NBRC 100827 / IM2): queE (Q8ZZZ0)
- Rhodopirellula baltica (strain DSM 10527 / NCIMB 13988 / SH1): queE (Q7UVG8)
- Rhodospirillum rubrum (strain ATCC 11170 / ATH 1.1.1 / DSM 467 / LMG 4362 / NCIMB 8255 / S1): queE (Q2RSY6)
- Rickettsia prowazekii (strain Madrid E): queE (Q9ZCV2)
- Shigella flexneri: queE (P64556)
- Synechocystis sp. (strain ATCC 27184 / PCC 6803 / Kazusa): queE (P73667)
- Thermococcus kodakarensis (strain ATCC BAA-918 / JCM 12380 / KOD1) (Pyrococcus kodakaraensis (strain KOD1)): queE (Q5JGE6)
- Thermoplasma acidophilum (strain ATCC 25905 / DSM 1728 / JCM 9062 / NBRC 15155 / AMRC-C165): queE (Q9HII0)

This is EC 4.3.99.3, 7-carboxy-7-deazaguanine synthase.
Other names: 7-carboxy-7-carbaguanine synthase
Class: Lyases (EC 4.-.-.-) > Carbon-nitrogen lyases (EC 4.3.-.-) > Other carbon-nitrogen lyases (EC 4.3.99.-)
Comments:
- The enzyme is a member of the superfamily of S-adenosyl-L-methionine-dependent radical (radical AdoMet) enzymes.
- Binds a [4Fe-4S] cluster that is coordinated by 3 cysteines and an exchangeable S-adenosyl-L-methionine molecule.
- The S-adenosyl-L-methionine is catalytic as it is regenerated at the end of the reaction.
- The reaction is part of the biosynthesis pathway of queuosine.
